1-(1,4-benzodioxan-6-ylcarbonyl)piperidine
Rattus norvegicus, Comparative Toxicogenomics Database, MeSH C443080

Effects on cell and tissue processes:
- 1-(1,4-benzodioxan-6-ylcarbonyl)piperidine results in increased evoked excitatory postsynaptic potential, in CA1 Region, Hippocampal, Pyramidal Cells (PMID 34536444)
- 1-(1,4-benzodioxan-6-ylcarbonyl)piperidine results in increased positive regulation of neuronal action potential, in Embryo, Mammalian, Hippocampus, Neurons, Cells, Cultured (PMID 34536444)
- 1-(1,4-benzodioxan-6-ylcarbonyl)piperidine results in increased trans-synaptic signaling, in Embryo, Mammalian, Hippocampus, Neurons, Cells, Cultured (PMID 34536444)
